octa-2,4,6-trienoic acid
Homo sapiens, Comparative Toxicogenomics Database, MeSH C062198

Octa-2,4,6-trienoic acid results in increased expression of mRNA:
- ATF3, BATF, BHLHE40, BTG1, BTG2, CDKN2B, CEACAM1, CLU, CXCL8, CXCR4, DDIT3, EDN1, EI24, ELF3, FBLN5, FGF13, FGFR2, FOXO3, GADD45G, GDF15, GSN, HIPK2, HOXA1, HTRA1, IGFBP3, IGFBP6, IRF1, JAG1, JUN, KLF6, LIMA1, LYN, MARCKS, MDM2, MITF, NBL1, NKX3-1, PDCD4, PDGFC, PHLDA1, PLA2G2A, PPARG, PRSS8, PSAP, RGCC, S100P, SOD2, SULF1, TGFA, TGFBI, TGM2, TRIM31, UBD (PMID 16951191)

Octa-2,4,6-trienoic acid results in decreased expression of mRNA:
- AMIGO2, BARD1, BLM, BMP7, CAV1, CAV2, CCNA2, CCND1, CRABP2, CXCL12, ECT2, ENTPD5, FGFR3, G6PD, GPER1, GREB1, HMMR, IRS1, LYPD3, MAFB, MALAT1, MSX2, MYB, MYBL1, NAT1, PBX3, PDLIM2, PHLDA2, PIK3R1, PTTG1, RET, SFN, SPDEF, TFF3, TOB1, VAV3 (PMID 16951191)
